Category: Two P domain potassium channels
Organism: Homo sapiens
Source: scConnect, family

Members (15):
KCNK1, KCNK10, KCNK12, KCNK13, KCNK15, KCNK16, KCNK17, KCNK18, KCNK2, KCNK3, KCNK4, KCNK5, KCNK6, KCNK7, KCNK9